Organism: Homo sapiens

Regulation collected from pathway and interaction resources:
1. HSPA1A (Heat shock 70 kDa protein 1A) acts on [this gene product] [CellTalkDB, Fantom5, HPRD, iTALK; PMID 32196115, 10862698]
2. RPS6KA3 (Ribosomal protein S6 kinase alpha-3) acts on [this gene product] [HPRD, NetworKIN, PhosphoPoint; PMID 10862698, 17570479]
3. ABL1 (Tyrosine-protein kinase ABL1) acts on [this gene product] [HPRD, PhosphoPoint; PMID 10777567]
4. CIT (Citron Rho-interacting kinase) acts on [this gene product] [HPRD, PhosphoPoint; PMID 10862698]
5. HRAS (GTPase HRas) acts on [this gene product] [CellTalkDB, EMBRACE, Fantom5, HPRD, Ramilowski2015, iTALK; PMID 10862698]
6. IL16 (Pro-interleukin-16) acts on [this gene product] [CellTalkDB, Cellinker, EMBRACE, Fantom5, HPRD, Ramilowski2015, connectomeDB2020, iTALK; PMID 10479680]
7. MAP2K2 (Dual specificity mitogen-activated protein kinase kinase 2) acts on [this gene product] [HPRD, PhosphoPoint; PMID 10862698]
8. NEDD4 (E3 ubiquitin-protein ligase NEDD4) inhibits [this gene product] [SIGNOR; PMID 23639431]
9. PRKCB (Protein kinase C beta type) acts on [this gene product] [HPRD, PhosphoPoint; PMID 10862698]
10. PRKCE (Protein kinase C epsilon type) acts on [this gene product] [HPRD, PhosphoPoint; PMID 10862698]
11. PRKCG (Protein kinase C gamma type) acts on [this gene product] [HPRD, PhosphoPoint; PMID 10862698]
12. AR (Androgen receptor) regulates transcription of [this gene product] [HTRIdb; PMID 20610535]
13. ESR1 (Estrogen receptor) induces transcription of [this gene product] [ExTRI, PAZAR, RegNetwork, TRED, DoRothEA confidence A; PMID 12372009]
14. Binding partners, no direction known: CRK [DOMINO, SPIKE; PMID 17474147]; DLG4 [DOMINO, HINT, HPRD, LMPID, SPIKE; PMID 11937501, 7569905, 10336672]; GRIN1 [HINT, HPRD; PMID 36309015, 36959261, 12191494]

Intercellular roles and location: cell surface, extracellular, intracellular, ion channel, peripheral, plasma membrane, receptor, transmembrane, transporter

Target: GRIN2D
Identifier: O15399
Protein name: Glutamate receptor ionotropic, NMDA 2D